ochratoxin A (part 6 of 7)
Homo sapiens, Comparative Toxicogenomics Database, MeSH C025589

- [ochratoxin A results in increased histone H3-K9 acetylation] which results in increased acetylation of PRKACA promoter, in Kidney, Epithelial Cells, Cell Line (PMID 29098329)
- [[ochratoxin A results in increased histone H3-K9 acetylation] which results in increased acetylation of PRKACA promoter] which results in increased expression of PRKACA mRNA, in Kidney, Epithelial Cells, Cell Line (PMID 29098329)
- [ochratoxin A results in increased histone H3-K9 acetylation] which results in increased acetylation of PRKCSH promoter, in Kidney, Epithelial Cells, Cell Line (PMID 29098329)
- [[ochratoxin A results in increased histone H3-K9 acetylation] which results in increased acetylation of PRKCSH promoter] which results in increased expression of PRKCSH mRNA, in Kidney, Epithelial Cells, Cell Line (PMID 29098329)
- [ochratoxin A results in increased histone H3-K9 acetylation] which results in increased acetylation of PTGDS promoter, in Kidney, Epithelial Cells, Cell Line (PMID 29098329)
- [[ochratoxin A results in increased histone H3-K9 acetylation] which results in increased acetylation of PTGDS promoter] which results in increased expression of PTGDS mRNA, in Kidney, Epithelial Cells, Cell Line (PMID 29098329)
- [ochratoxin A results in increased histone H3-K9 acetylation] which results in increased acetylation of SERPINA1 promoter, in Kidney, Epithelial Cells, Cell Line (PMID 29098329)
- [[ochratoxin A results in increased histone H3-K9 acetylation] which results in increased acetylation of SERPINA1 promoter] which results in increased expression of SERPINA1 mRNA, in Kidney, Epithelial Cells, Cell Line (PMID 29098329)
- [ochratoxin A results in increased histone H3-K9 acetylation] which results in increased acetylation of SLC50A1 promoter, in Kidney, Epithelial Cells, Cell Line (PMID 29098329)
- [[ochratoxin A results in increased histone H3-K9 acetylation] which results in increased acetylation of SLC50A1 promoter] which results in increased expression of SLC50A1 mRNA, in Kidney, Epithelial Cells, Cell Line (PMID 29098329)
- [ochratoxin A results in increased histone H3-K9 acetylation] which results in increased acetylation of SLC9A8 promoter, in Kidney, Epithelial Cells, Cell Line (PMID 29098329)
- [ochratoxin A results in increased histone H3-K9 acetylation] which results in increased acetylation of SPATA20 promoter, in Kidney, Epithelial Cells, Cell Line (PMID 29098329)
- [[ochratoxin A results in increased histone H3-K9 acetylation] which results in increased acetylation of SPATA20 promoter] which results in increased expression of SPATA20 mRNA, in Kidney, Epithelial Cells, Cell Line (PMID 29098329)
- [ochratoxin A results in increased histone H3-K9 acetylation] which results in increased acetylation of SPOCK1 promoter, in Kidney, Epithelial Cells, Cell Line (PMID 29098329)
- [[ochratoxin A results in increased histone H3-K9 acetylation] which results in increased acetylation of SPOCK1 promoter] which results in increased expression of SPOCK1 mRNA, in Kidney, Epithelial Cells, Cell Line (PMID 29098329)
- [ochratoxin A results in increased histone H3-K9 acetylation] which results in increased acetylation of SPON2 promoter, in Kidney, Epithelial Cells, Cell Line (PMID 29098329)
- [[ochratoxin A results in increased histone H3-K9 acetylation] which results in increased acetylation of SPON2 promoter] which results in increased expression of SPON2 mRNA, in Kidney, Epithelial Cells, Cell Line (PMID 29098329)
- [ochratoxin A results in increased histone H3-K9 acetylation] which results in increased acetylation of ST3GAL5 promoter, in Kidney, Epithelial Cells, Cell Line (PMID 29098329)
- [[ochratoxin A results in increased histone H3-K9 acetylation] which results in increased acetylation of ST3GAL5 promoter] which results in increased expression of ST3GAL5 mRNA, in Kidney, Epithelial Cells, Cell Line (PMID 29098329)
- [ochratoxin A results in increased histone H3-K9 acetylation] which results in increased acetylation of TIMP2 promoter, in Kidney, Epithelial Cells, Cell Line (PMID 29098329)
- [[ochratoxin A results in increased histone H3-K9 acetylation] which results in increased acetylation of TIMP2 promoter] which results in increased expression of TIMP2 mRNA, in Kidney, Epithelial Cells, Cell Line (PMID 29098329)
- [ochratoxin A results in increased histone H3-K9 acetylation] which results in increased acetylation of TNFAIP3 promoter, in Kidney, Epithelial Cells, Cell Line (PMID 29098329)
- [[ochratoxin A results in increased histone H3-K9 acetylation] which results in increased acetylation of TNFAIP3 promoter] which results in increased expression of TNFAIP3 mRNA, in Kidney, Epithelial Cells, Cell Line (PMID 29098329)
- [ochratoxin A results in increased histone H3-K9 acetylation] which results in increased expression of ASIC1 mRNA, in Kidney, Epithelial Cells, Cell Line (PMID 29098329)
- [ochratoxin A results in increased histone H3-K9 acetylation] which results in increased expression of ATP2C1 mRNA, in Kidney, Epithelial Cells, Cell Line (PMID 29098329)
- [ochratoxin A results in increased histone H3-K9 acetylation] which results in increased expression of ATP6V0C mRNA, in Kidney, Epithelial Cells, Cell Line (PMID 29098329)
- [ochratoxin A results in increased histone H3-K9 acetylation] which results in increased expression of BMP4 mRNA, in Kidney, Epithelial Cells, Cell Line (PMID 29098329)
- [ochratoxin A results in increased histone H3-K9 acetylation] which results in increased expression of CABP1 mRNA, in Kidney, Epithelial Cells, Cell Line (PMID 29098329)
- [ochratoxin A results in increased histone H3-K9 acetylation] which results in increased expression of CAPZB mRNA, in Kidney, Epithelial Cells, Cell Line (PMID 29098329)
- [ochratoxin A results in increased histone H3-K9 acetylation] which results in increased expression of CD22 mRNA, in Kidney, Epithelial Cells, Cell Line (PMID 29098329)
- [ochratoxin A results in increased histone H3-K9 acetylation] which results in increased expression of CD81 mRNA, in Kidney, Epithelial Cells, Cell Line (PMID 29098329)
- [ochratoxin A results in increased histone H3-K9 acetylation] which results in increased expression of COCH mRNA, in Kidney, Epithelial Cells, Cell Line (PMID 29098329)
- [ochratoxin A results in increased histone H3-K9 acetylation] which results in increased expression of COL6A1 mRNA, in Kidney, Epithelial Cells, Cell Line (PMID 29098329)
- [ochratoxin A results in increased histone H3-K9 acetylation] which results in increased expression of COPZ2 mRNA, in Kidney, Epithelial Cells, Cell Line (PMID 29098329)
- [ochratoxin A results in increased histone H3-K9 acetylation] which results in increased expression of CRHR1 mRNA, in Kidney, Epithelial Cells, Cell Line (PMID 29098329)
- [ochratoxin A results in increased histone H3-K9 acetylation] which results in increased expression of CRLF1 mRNA, in Kidney, Epithelial Cells, Cell Line (PMID 29098329)
- [ochratoxin A results in increased histone H3-K9 acetylation] which results in increased expression of CYBA mRNA, in Kidney, Epithelial Cells, Cell Line (PMID 29098329)
- [ochratoxin A results in increased histone H3-K9 acetylation] which results in increased expression of DGCR6 mRNA, in Kidney, Epithelial Cells, Cell Line (PMID 29098329)
- [ochratoxin A results in increased histone H3-K9 acetylation] which results in increased expression of DNAJC4 mRNA, in Kidney, Epithelial Cells, Cell Line (PMID 29098329)
- [ochratoxin A results in increased histone H3-K9 acetylation] which results in increased expression of E2F1 mRNA, in Kidney, Epithelial Cells, Cell Line (PMID 29098329)
- [ochratoxin A results in increased histone H3-K9 acetylation] which results in increased expression of EPHB1 mRNA, in Kidney, Epithelial Cells, Cell Line (PMID 29098329)
- [ochratoxin A results in increased histone H3-K9 acetylation] which results in increased expression of EPHB6 mRNA, in Kidney, Epithelial Cells, Cell Line (PMID 29098329)
- [ochratoxin A results in increased histone H3-K9 acetylation] which results in increased expression of ERP44 mRNA, in Kidney, Epithelial Cells, Cell Line (PMID 29098329)
- [ochratoxin A results in increased histone H3-K9 acetylation] which results in increased expression of FBN2 mRNA, in Kidney, Epithelial Cells, Cell Line (PMID 29098329)
- [ochratoxin A results in increased histone H3-K9 acetylation] which results in increased expression of FKBP1A mRNA, in Kidney, Epithelial Cells, Cell Line (PMID 29098329)
- [ochratoxin A results in increased histone H3-K9 acetylation] which results in increased expression of FKBP2 mRNA, in Kidney, Epithelial Cells, Cell Line (PMID 29098329)
- [ochratoxin A results in increased histone H3-K9 acetylation] which results in increased expression of FKBP8 mRNA, in Kidney, Epithelial Cells, Cell Line (PMID 29098329)
- [ochratoxin A results in increased histone H3-K9 acetylation] which results in increased expression of GPC1 mRNA, in Kidney, Epithelial Cells, Cell Line (PMID 29098329)
- [ochratoxin A results in increased histone H3-K9 acetylation] which results in increased expression of GPX1 mRNA, in Kidney, Epithelial Cells, Cell Line (PMID 29098329)
- [ochratoxin A results in increased histone H3-K9 acetylation] which results in increased expression of GPX4 mRNA, in Kidney, Epithelial Cells, Cell Line (PMID 29098329)
- [ochratoxin A results in increased histone H3-K9 acetylation] which results in increased expression of GRIN1 mRNA, in Kidney, Epithelial Cells, Cell Line (PMID 29098329)
- [ochratoxin A results in increased histone H3-K9 acetylation] which results in increased expression of GSTM3 mRNA, in Kidney, Epithelial Cells, Cell Line (PMID 29098329)
- [ochratoxin A results in increased histone H3-K9 acetylation] which results in increased expression of HLA-B mRNA, in Kidney, Epithelial Cells, Cell Line (PMID 29098329)
- [ochratoxin A results in increased histone H3-K9 acetylation] which results in increased expression of HLA-C mRNA, in Kidney, Epithelial Cells, Cell Line (PMID 29098329)
- [ochratoxin A results in increased histone H3-K9 acetylation] which results in increased expression of HLA-E mRNA, in Kidney, Epithelial Cells, Cell Line (PMID 29098329)
- [ochratoxin A results in increased histone H3-K9 acetylation] which results in increased expression of HLA-F mRNA, in Kidney, Epithelial Cells, Cell Line (PMID 29098329)
- [ochratoxin A results in increased histone H3-K9 acetylation] which results in increased expression of HSPA6 mRNA, in Kidney, Epithelial Cells, Cell Line (PMID 29098329)
- [ochratoxin A results in increased histone H3-K9 acetylation] which results in increased expression of IFI6 mRNA, in Kidney, Epithelial Cells, Cell Line (PMID 29098329)
- [ochratoxin A results in increased histone H3-K9 acetylation] which results in increased expression of IFITM3 mRNA, in Kidney, Epithelial Cells, Cell Line (PMID 29098329)
- [ochratoxin A results in increased histone H3-K9 acetylation] which results in increased expression of IL13 mRNA, in Kidney, Epithelial Cells, Cell Line (PMID 29098329)
- [ochratoxin A results in increased histone H3-K9 acetylation] which results in increased expression of IL17RC mRNA, in Kidney, Epithelial Cells, Cell Line (PMID 29098329)
- [ochratoxin A results in increased histone H3-K9 acetylation] which results in increased expression of MMP11 mRNA, in Kidney, Epithelial Cells, Cell Line (PMID 29098329)
- [ochratoxin A results in increased histone H3-K9 acetylation] which results in increased expression of MRC2 mRNA, in Kidney, Epithelial Cells, Cell Line (PMID 29098329)
- [ochratoxin A results in increased histone H3-K9 acetylation] which results in increased expression of MSLN mRNA, in Kidney, Epithelial Cells, Cell Line (PMID 29098329)
- [ochratoxin A results in increased histone H3-K9 acetylation] which results in increased expression of NECTIN1 mRNA, in Kidney, Epithelial Cells, Cell Line (PMID 29098329)
- [ochratoxin A results in increased histone H3-K9 acetylation] which results in increased expression of NFATC1 mRNA, in Kidney, Epithelial Cells, Cell Line (PMID 29098329)
- [ochratoxin A results in increased histone H3-K9 acetylation] which results in increased expression of POLR2I mRNA, in Kidney, Epithelial Cells, Cell Line (PMID 29098329)
- [ochratoxin A results in increased histone H3-K9 acetylation] which results in increased expression of PPP1R14B mRNA, in Kidney, Epithelial Cells, Cell Line (PMID 29098329)
- [ochratoxin A results in increased histone H3-K9 acetylation] which results in increased expression of PRDX2 mRNA, in Kidney, Epithelial Cells, Cell Line (PMID 29098329)
- [ochratoxin A results in increased histone H3-K9 acetylation] which results in increased expression of PRELP mRNA, in Kidney, Epithelial Cells, Cell Line (PMID 29098329)
- [ochratoxin A results in increased histone H3-K9 acetylation] which results in increased expression of PRKACA mRNA, in Kidney, Epithelial Cells, Cell Line (PMID 29098329)
- [ochratoxin A results in increased histone H3-K9 acetylation] which results in increased expression of PRKCSH mRNA, in Kidney, Epithelial Cells, Cell Line (PMID 29098329)
- [ochratoxin A results in increased histone H3-K9 acetylation] which results in increased expression of PTGDS mRNA, in Kidney, Epithelial Cells, Cell Line (PMID 29098329)
- [ochratoxin A results in increased histone H3-K9 acetylation] which results in increased expression of SERPINA1 mRNA, in Kidney, Epithelial Cells, Cell Line (PMID 29098329)
- [ochratoxin A results in increased histone H3-K9 acetylation] which results in increased expression of SLC50A1 mRNA, in Kidney, Epithelial Cells, Cell Line (PMID 29098329)
- [ochratoxin A results in increased histone H3-K9 acetylation] which results in increased expression of SPATA20 mRNA, in Kidney, Epithelial Cells, Cell Line (PMID 29098329)
- [ochratoxin A results in increased histone H3-K9 acetylation] which results in increased expression of SPOCK1 mRNA, in Kidney, Epithelial Cells, Cell Line (PMID 29098329)
- [ochratoxin A results in increased histone H3-K9 acetylation] which results in increased expression of SPON2 mRNA, in Kidney, Epithelial Cells, Cell Line (PMID 29098329)
- [ochratoxin A results in increased histone H3-K9 acetylation] which results in increased expression of ST3GAL5 mRNA, in Kidney, Epithelial Cells, Cell Line (PMID 29098329)
- [ochratoxin A results in increased histone H3-K9 acetylation] which results in increased expression of TIMP2 mRNA, in Kidney, Epithelial Cells, Cell Line (PMID 29098329)
- [ochratoxin A results in increased histone H3-K9 acetylation] which results in increased expression of TNFAIP3 mRNA, in Kidney, Epithelial Cells, Cell Line (PMID 29098329)
- ochratoxin A results in decreased histone H4-K12 acetylation, in Kidney, Epithelial Cells, Cell Line (PMID 29098329)
- ochratoxin A results in decreased histone H4-K16 acetylation, in Kidney, Epithelial Cells, Cell Line (PMID 29098329)
- ochratoxin A results in decreased histone H4-K5 acetylation, in Kidney, Epithelial Cells, Cell Line (PMID 29098329)
- ochratoxin A results in decreased histone H4-K8 acetylation, in Kidney, Epithelial Cells, Cell Line (PMID 29098329)
- ochratoxin A results in increased lipid catabolic process, in Kidney Tubules, Proximal, Cell Line (PMID 30291945)
- 1-(2-(3,4-dichlorophenyl)ethyl)-4-methylpiperazine promotes the reaction [[ochratoxin A results in increased lipid oxidation] which results in increased abundance of Malondialdehyde], in Kidney Tubules, Proximal, Cell Line, Tumor (PMID 38896176)
- ferrostatin-1 inhibits the reaction [[ochratoxin A results in increased lipid oxidation] which results in increased abundance of Malondialdehyde], in Kidney Tubules, Proximal, Cell Line, Tumor (PMID 38896176)
- ochratoxin A results in increased lipid oxidation, in Leukocytes, Mononuclear, Cells, Cultured (PMID 25532488)
- ochratoxin A results in increased lipid oxidation, in Kidney Tubules, Proximal, Epithelial Cells, Cell Line, Transformed (PMID 34101318)
- ochratoxin A results in increased lipid oxidation, in Kidney Tubules, Proximal, Cell Line, Tumor (PMID 38896176)
- [ochratoxin A results in increased lipid oxidation] which results in increased abundance of Malondialdehyde, in Kidney Tubules, Proximal, Epithelial Cells, Cell Line, Transformed (PMID 34101318)
- [ochratoxin A results in increased lipid oxidation] which results in increased abundance of Malondialdehyde, in Kidney Tubules, Proximal, Cell Line, Tumor (PMID 38896176)
- Quercetin inhibits the reaction [ochratoxin A results in increased lipid oxidation], in Leukocytes, Mononuclear, Cells, Cultured (PMID 25532488)
- tetrahydro-N, N-dimethyl-2,2-diphenyl-3-furanmethanamine hydrochloride inhibits the reaction [[ochratoxin A results in increased lipid oxidation] which results in increased abundance of Malondialdehyde], in Kidney Tubules, Proximal, Cell Line, Tumor (PMID 38896176)
- ochratoxin A results in decreased membrane raft assembly, in Kidney Tubules, Proximal, Epithelial Cells, Cell Line, Transformed, Membrane Microdomains (PMID 34101318)
- [Gliotoxin co-treated with ochratoxin A] results in increased micronucleus organization, in Neurons, Cell Line, Tumor (PMID 39947449)
- ochratoxin A results in increased micronucleus organization, in Spleen, Lymphocytes, Cell Line (PMID 32910239)
- ochratoxin A results in increased micronucleus organization, in Neurons, Cell Line, Tumor (PMID 39947449)
- ANXA3 protein affects the reaction [ochratoxin A affects mitotic cell cycle], in Fetus, Epithelial Cells (PMID 31276768)
- [ANXA3 protein affects the reaction [ochratoxin A affects mitotic cell cycle]] which affects mitotic S phase, in Fetus, Epithelial Cells (PMID 31276768)
- [ANXA3 protein affects the reaction [ochratoxin A affects mitotic cell cycle]] which affects the expression of CCND1 protein, in Fetus, Epithelial Cells (PMID 31276768)
- [ANXA3 protein affects the reaction [ochratoxin A affects mitotic cell cycle]] which affects the expression of CDK4 protein, in Fetus, Epithelial Cells (PMID 31276768)
- ochratoxin A affects mitotic cell cycle, in Fetus, Epithelial Cells (PMID 31276768)
- ochratoxin A affects mitotic cell cycle process, in Stomach, Epithelial Cells, Cell Line, Transformed (PMID 39117293)
- N-acetyltryptophan inhibits the reaction [[ochratoxin A results in increased negative regulation of mitotic cell cycle] which results in increased mitotic S phase], in HEK293 Cells, Mitochondria (PMID 31678613)
- [ochratoxin A results in increased negative regulation of mitotic cell cycle] which results in increased mitotic S phase, in Astrocytes, Cell Line, Transformed (PMID 31154016)
- [ochratoxin A results in increased negative regulation of mitotic cell cycle] which results in increased mitotic S phase, in HEK293 Cells, Mitochondria (PMID 31678613)
- [Gliotoxin co-treated with ochratoxin A] results in increased necrotic cell death, in Neurons, Cell Line, Tumor (PMID 39947449)
- ochratoxin A results in increased necrotic cell death, in Neurons, Cell Line, Tumor (PMID 39947449)
- 4-phenylbutyric acid inhibits the reaction [ochratoxin A results in increased negative regulation of cell cycle], in Epithelium (PMID 36058351)
- Acetylcysteine inhibits the reaction [ochratoxin A results in increased negative regulation of cell cycle], in Epithelium (PMID 36058351)
- ochratoxin A results in increased negative regulation of cell cycle, in Epithelium (PMID 36058351)
- ochratoxin A results in increased negative regulation of cell population proliferation, in Kidney Tubules, Proximal, Cell Line (PMID 30559759)
- ochratoxin A results in increased negative regulation of cell population proliferation, in Gastric Mucosa, Cell Line, Transformed (PMID 32835834)
- ochratoxin A results in increased negative regulation of cell population proliferation, in Kidney Tubules, Proximal, Epithelial Cells, Cell Line, Transformed (PMID 34101318)
- Acetylcysteine inhibits the reaction [ochratoxin A results in increased negative regulation of glutathione biosynthetic process], in Brain, Astrocytes, Cell Line (PMID 38812125)
- ochratoxin A results in increased negative regulation of glutathione biosynthetic process, in Brain, Astrocytes, Cell Line (PMID 38812125)
- ochratoxin A results in increased negative regulation of histone H3-K9 acetylation, in Kidney Tubules, Proximal, Cell Line (PMID 30559759)
- [ochratoxin A results in increased negative regulation of histone H3-K9 acetylation] which results in decreased expression of AGGF1 mRNA, in Kidney Tubules, Proximal, Cell Line (PMID 30559759)
- [ochratoxin A results in increased negative regulation of histone H3-K9 acetylation] which results in decreased expression of ATF3 mRNA, in Kidney Tubules, Proximal, Cell Line (PMID 30559759)
- [ochratoxin A results in increased negative regulation of histone H3-K9 acetylation] which results in decreased expression of ATF4 mRNA, in Kidney Tubules, Proximal, Cell Line (PMID 30559759)
- [ochratoxin A results in increased negative regulation of histone H3-K9 acetylation] which results in decreased expression of BCAT2 mRNA, in Kidney Tubules, Proximal, Cell Line (PMID 30559759)
- [ochratoxin A results in increased negative regulation of histone H3-K9 acetylation] which results in decreased expression of CAPN6 mRNA, in Kidney Tubules, Proximal, Cell Line (PMID 30559759)
- [ochratoxin A results in increased negative regulation of histone H3-K9 acetylation] which results in decreased expression of CARS1 mRNA, in Kidney Tubules, Proximal, Cell Line (PMID 30559759)
- [ochratoxin A results in increased negative regulation of histone H3-K9 acetylation] which results in decreased expression of CSNK2A1 mRNA, in Kidney Tubules, Proximal, Cell Line (PMID 30559759)
- [ochratoxin A results in increased negative regulation of histone H3-K9 acetylation] which results in decreased expression of CTH mRNA, in Kidney Tubules, Proximal, Cell Line (PMID 30559759)
- [ochratoxin A results in increased negative regulation of histone H3-K9 acetylation] which results in decreased expression of DDX24 mRNA, in Kidney Tubules, Proximal, Cell Line (PMID 30559759)
- [ochratoxin A results in increased negative regulation of histone H3-K9 acetylation] which results in decreased expression of EFCAB14 mRNA, in Kidney Tubules, Proximal, Cell Line (PMID 30559759)
- [ochratoxin A results in increased negative regulation of histone H3-K9 acetylation] which results in decreased expression of EHBP1 mRNA, in Kidney Tubules, Proximal, Cell Line (PMID 30559759)
- [ochratoxin A results in increased negative regulation of histone H3-K9 acetylation] which results in decreased expression of EPRS1 mRNA, in Kidney Tubules, Proximal, Cell Line (PMID 30559759)
- [ochratoxin A results in increased negative regulation of histone H3-K9 acetylation] which results in decreased expression of FAM114A1 mRNA, in Kidney Tubules, Proximal, Cell Line (PMID 30559759)
- [ochratoxin A results in increased negative regulation of histone H3-K9 acetylation] which results in decreased expression of FN1 mRNA, in Kidney Tubules, Proximal, Cell Line (PMID 30559759)
- [ochratoxin A results in increased negative regulation of histone H3-K9 acetylation] which results in decreased expression of FNDC3B mRNA, in Kidney Tubules, Proximal, Cell Line (PMID 30559759)
- [ochratoxin A results in increased negative regulation of histone H3-K9 acetylation] which results in decreased expression of FSD1L mRNA, in Kidney Tubules, Proximal, Cell Line (PMID 30559759)
- [ochratoxin A results in increased negative regulation of histone H3-K9 acetylation] which results in decreased expression of G2E3 mRNA, in Kidney Tubules, Proximal, Cell Line (PMID 30559759)
- [ochratoxin A results in increased negative regulation of histone H3-K9 acetylation] which results in decreased expression of GCLM mRNA, in Kidney Tubules, Proximal, Cell Line (PMID 30559759)
- [ochratoxin A results in increased negative regulation of histone H3-K9 acetylation] which results in decreased expression of GCNT3 mRNA, in Kidney Tubules, Proximal, Cell Line (PMID 30559759)
- [ochratoxin A results in increased negative regulation of histone H3-K9 acetylation] which results in decreased expression of GSTCD mRNA, in Kidney Tubules, Proximal, Cell Line (PMID 30559759)
- [ochratoxin A results in increased negative regulation of histone H3-K9 acetylation] which results in decreased expression of HMOX1 mRNA, in Kidney Tubules, Proximal, Cell Line (PMID 30559759)
- [ochratoxin A results in increased negative regulation of histone H3-K9 acetylation] which results in decreased expression of KRAS mRNA, in Kidney Tubules, Proximal, Cell Line (PMID 30559759)
- [ochratoxin A results in increased negative regulation of histone H3-K9 acetylation] which results in decreased expression of LPP mRNA, in Kidney Tubules, Proximal, Cell Line (PMID 30559759)
- [ochratoxin A results in increased negative regulation of histone H3-K9 acetylation] which results in decreased expression of MAP4K4 mRNA, in Kidney Tubules, Proximal, Cell Line (PMID 30559759)
- [ochratoxin A results in increased negative regulation of histone H3-K9 acetylation] which results in decreased expression of MARS1 mRNA, in Kidney Tubules, Proximal, Cell Line (PMID 30559759)
- [ochratoxin A results in increased negative regulation of histone H3-K9 acetylation] which results in decreased expression of MDM2 mRNA, in Kidney Tubules, Proximal, Cell Line (PMID 30559759)
- [ochratoxin A results in increased negative regulation of histone H3-K9 acetylation] which results in decreased expression of MIS18BP1 mRNA, in Kidney Tubules, Proximal, Cell Line (PMID 30559759)
- [ochratoxin A results in increased negative regulation of histone H3-K9 acetylation] which results in decreased expression of MTUS1 mRNA, in Kidney Tubules, Proximal, Cell Line (PMID 30559759)
- [ochratoxin A results in increased negative regulation of histone H3-K9 acetylation] which results in decreased expression of MYO1B mRNA, in Kidney Tubules, Proximal, Cell Line (PMID 30559759)
- [ochratoxin A results in increased negative regulation of histone H3-K9 acetylation] which results in decreased expression of NARS1 mRNA, in Kidney Tubules, Proximal, Cell Line (PMID 30559759)
- [ochratoxin A results in increased negative regulation of histone H3-K9 acetylation] which results in decreased expression of NOTCH2 mRNA, in Kidney Tubules, Proximal, Cell Line (PMID 30559759)
- [ochratoxin A results in increased negative regulation of histone H3-K9 acetylation] which results in decreased expression of NQO1 mRNA, in Kidney Tubules, Proximal, Cell Line (PMID 30559759)
- [ochratoxin A results in increased negative regulation of histone H3-K9 acetylation] which results in decreased expression of OGFRL1 mRNA, in Kidney Tubules, Proximal, Cell Line (PMID 30559759)
- [ochratoxin A results in increased negative regulation of histone H3-K9 acetylation] which results in decreased expression of PARP12 mRNA, in Kidney Tubules, Proximal, Cell Line (PMID 30559759)
- [ochratoxin A results in increased negative regulation of histone H3-K9 acetylation] which results in decreased expression of PGGT1B mRNA, in Kidney Tubules, Proximal, Cell Line (PMID 30559759)
- [ochratoxin A results in increased negative regulation of histone H3-K9 acetylation] which results in decreased expression of PHLDB2 mRNA, in Kidney Tubules, Proximal, Cell Line (PMID 30559759)
- [ochratoxin A results in increased negative regulation of histone H3-K9 acetylation] which results in decreased expression of PPP1R15A mRNA, in Kidney Tubules, Proximal, Cell Line (PMID 30559759)
- [ochratoxin A results in increased negative regulation of histone H3-K9 acetylation] which results in decreased expression of PTP4A1 mRNA, in Kidney Tubules, Proximal, Cell Line (PMID 30559759)
